MMP2 (Homo sapiens): relations recorded in Comparative Toxicogenomics Database (part 1 of 2)
Pathway Commons computed the links between genes from records about chemicals. Many just mean that two genes share a chemical or a treatment in the cited papers.

MMP2 controls expression of VCAM1 [PMID 26637202].
MMP2 has its expression controlled by ABCB4; AHR [PMID 19147701]; AKR1B10 [PMID 25686905]; AKT1 [PMID 25094029, 26509796]; AOC4P; AS3MT [PMID 37682722]; CCN1 [PMID 37682722]; CCN2 [PMID 26129822]; CTNNB1 [PMID 17306568, 32112862]; CXCL12; DLL4 [PMID 30130526]; EGF; ESR1 [PMID 33631300]; ESRRG [PMID 27038254]; FGF2; FGFR2 [PMID 31207222]; GH1 [PMID 23851143]; GPR173 [PMID 32017913]; HGF; HIF1A [PMID 22340517]; HMGA2 [PMID 28830677]; HMOX1; HOTAIR [PMID 34364922]; IL1B; IL33.
MMP2 has its expression controlled by IL6; KLF5 [PMID 30639269]; LDHA [PMID 27566995]; MAPK11 [PMID 27807932]; MAPK14 [PMID 27807932]; MIF; MIR143 [PMID 26721309]; MIR145 [PMID 30639269]; MIR17 [PMID 34364922]; MIR222 [PMID 34862716]; MIR328 [PMID 25605016]; MIR374A [PMID 31207222]; MIR491 [PMID 24680928]; MMP9 [PMID 27807932]; NEAT1 [PMID 30291867]; NOG [PMID 27188386]; ORMDL3 [PMID 27784618]; PKM [PMID 36336208]; POSTN [PMID 33010222]; PRDX4 [PMID 20446767]; RB1 [PMID 34862716]; RHOA [PMID 19896475]; RHOB [PMID 23153558]; SLC3A2 [PMID 26621329]; SMIM20 [PMID 32017913].
MMP2 has its expression controlled by SNAI1 [PMID 20348013]; SREBF2 [PMID 30394316]; TGFB1 [PMID 30165855, 30292839, 33010222]; TLR4; TNF; TNFSF10 [PMID 18226269]; VEGFA; YAP1; ZEB1 [PMID 31212022].
MMP2 has its state changed by ABCB1 [PMID 15112361, 21867678, 22394507, 22871832, 24001813]; ABCB11 [PMID 15663564]; ABCB6 [PMID 11929863, 17561096, 21266531]; ABCC1 [PMID 12018890, 12485947, 12504668, 15147517, 15498506, 15561710 and 11 more]; ABCC2 [PMID 15663564, 18180276, 26179980, 29559844, 29681089]; ABCC4 [PMID 11929863, 17561096, 28885828]; ABCG2 [PMID 15147517, 20332504, 31468104, 37660740]; ACO2 [PMID 11929863, 17561096]; ADIPOQ [PMID 11929863, 17561096, 18931039, 19081562, 36142876]; ADRA1A [PMID 20030735, 22314268]; ADRA1B [PMID 20030735, 22314268]; ADRA1D [PMID 20030735, 22314268]; ADRA2A [PMID 20030735, 22314268]; ADRA2B [PMID 20030735, 22314268]; ADRA2C [PMID 20030735, 22314268]; AGL [PMID 24700805, 26179980]; AGT [PMID 11929863, 15123525, 16531806, 16940222, 17561096, 17709902 and 14 more]; AGTR1 [PMID 26179980, 26599707, 29559844]; AHR [PMID 8738555, 11929863, 17561096, 17669606, 21753779, 26179980]; AKR1B1 [PMID 11929863, 17561096]; AKR1B10 [PMID 25686905]; AKR1C3 [PMID 15531749, 19010312, 20036328, 21910479, 36142876]; AKR7A2 [PMID 11929863, 15147517, 15531749, 17561096, 21910479, 22001351]; AKT1 [PMID 16094411, 22314268]; ALB [PMID 11961005, 15531749].
MMP2 has its state changed by ALDH1A1 [PMID 21274875, 24374174, 27793605]; ALDH1A2 [PMID 10862743, 12547725, 16166285, 16368932, 16818722, 16982809 and 5 more]; ALDH1A3 [PMID 16207763, 16836633, 17473173, 17526768, 18831967, 21138835 and 2 more]; ALDH2 [PMID 14672615, 25263579]; ALOX5 [PMID 10698703, 15531749]; AOC3 [PMID 15531749, 16081681]; APEX1 [PMID 11929863, 17561096, 23370007]; APP [PMID 11929863, 12192006, 14672615, 15531749, 17561096, 17964426 and 6 more]; AQP9 [PMID 15336539, 15962302, 16968895, 18294404, 19100828, 21078271 and 7 more]; AR [PMID 11929863, 17325745, 17561096]; ATG5 [PMID 11929863, 17561096, 31926197]; ATP13A2 [PMID 11929863, 17561096, 22265822]; ATP2B1 [PMID 16452157, 22314268]; ATP2B4 [PMID 16452157, 22314268]; ATP7A [PMID 15531749, 29058724]; ATP7B [PMID 15147517, 24368744]; B2M [PMID 11929863, 17561096, 21864514]; BCL2 [PMID 11929863, 17561096, 23994555]; BDKRB1 [PMID 22314268]; BDKRB2 [PMID 15363968, 17571167, 18054572, 22314268]; BECN1 [PMID 11929863, 17561096, 22869613]; BGN [PMID 14672615, 15147517, 35234341]; BICD1 [PMID 26179980, 29559844, 31846791]; BMI1 [PMID 11929863, 15147517, 17561096, 21445297]; BMP15 [PMID 22366471, 36142876].
MMP2 has its state changed by BMP2 [PMID 23313114, 36142876]; BRCA1 [PMID 11929863, 17561096, 22192953]; C5 [PMID 19284563, 19346296, 22314268]; CASP3 [PMID 11929863, 16945329, 17561096]; CASR [PMID 17041782, 19781536, 21562303, 22314268]; CAT [PMID 7491977, 9825118, 11297530, 11641398, 11929863, 15531749 and 25 more]; CAV3 [PMID 21294223, 22314268]; CCL11 [PMID 10984371, 11929863, 12797483, 17561096, 22314268]; CCL13 [PMID 10984371, 22314268]; CCL2 [PMID 10984371, 16771778, 22314268]; CCL5 [PMID 10984371, 11929863, 12797483, 17561096, 22314268]; CCL7 [PMID 10984371, 22314268]; CCR10 [PMID 12055238, 22314268]; CCR4 [PMID 12055238, 22314268]; CCR8 [PMID 12055238, 22314268]; CCR9 [PMID 12055238, 22314268]; CD28 [PMID 11929863, 14607919, 17561096, 22314268]; CD36 [PMID 35380827]; CD40LG [PMID 11929863, 17561096, 22295117, 27634759]; CDH13 [PMID 26179980, 29559844, 30476760]; CES1 [PMID 16185265, 21049984]; CES2 [PMID 11716702, 12171891, 15592324, 16185265, 16203781, 16271446 and 2 more]; CGA [PMID 19501113, 20378682, 22451503, 36142876]; CGB3 [PMID 8263139, 18191855, 19368227, 20130263, 22429990, 22461451 and 2 more]; CGB5 [PMID 8263139, 18191855, 19368227, 20130263, 22429990, 22461451 and 2 more].
MMP2 has its state changed by CGB8 [PMID 8263139, 18191855, 19368227, 20130263, 22429990, 22461451 and 2 more]; CHRM1 [PMID 12456425, 22314268]; CHRNA7 [PMID 21051662, 21715663, 22314268]; CHRNB2 [PMID 21715663, 22314268]; COMT [PMID 15288375, 36142876]; CP [PMID 12572680, 14672615]; CSF2 [PMID 15531749, 37871686]; CSF3 [PMID 15962302, 18294404, 21078271, 21969006, 22940758, 23253724 and 3 more]; CXCL10 [PMID 22314268, 25833952]; CXCL12 [PMID 10984371, 11872090, 22314268]; CXCL2 [PMID 22314268, 25833952]; CXCL5 [PMID 22314268, 25833952]; CXCL8 [PMID 10984371, 11298490, 15147517, 15748943, 22314268, 28238931]; CXCL9 [PMID 12517959, 22314268, 25833952]; CXCR1 [PMID 11298490, 12055238, 22314268]; CXCR2 [PMID 11298490, 22314268, 25833952]; CXCR3 [PMID 12055238, 12517959, 22314268, 25833952]; CXCR4 [PMID 12055238, 22314268]; CXCR5 [PMID 12055238, 22314268]; CYP19A1 [PMID 9435150, 16024248, 16030167, 16054388, 16569475, 21259292 and 4 more]; CYP1A1 [PMID 11929863, 15147517, 15276085, 15531749, 17477947, 17561096 and 13 more]; CYP1A2 [PMID 12814970, 15147517, 15276085, 15531749, 16598420, 19666078 and 8 more]; CYP1B1 [PMID 15276085, 15479032, 16598420, 19666078, 21803068, 23877152 and 1 more]; CYP26A1 [PMID 18059332, 21274875, 24374174]; CYP26B1 [PMID 21274875, 24374174, 29379198].
MMP2 has its state changed by CYP2B6 [PMID 23249762, 26179980, 27839851, 29559844, 29681089, 32142752]; CYP2C19 [PMID 9714305, 15147517, 15531749, 26179980, 29559844, 29681089 and 3 more]; CYP2C9 [PMID 15531749, 25061110]; CYP2D6 [PMID 15147517, 15531749, 15541258, 16936130, 18055817, 20424515 and 6 more]; CYP2E1 [PMID 10498651, 10573527, 11929863, 15051535, 15147517, 15531749 and 8 more]; CYP3A4 [PMID 11929863, 15147517, 15531749, 16936130, 17561096, 18055817 and 7 more]; CYP3A5 [PMID 11929863, 15147517, 16936130, 17561096, 18055817, 21402134 and 1 more]; CYP4A11 [PMID 15531749, 25061110]; CYSLTR1 [PMID 8014876, 9934474, 10391245, 10462554, 10509933, 11093801 and 6 more]; CYSLTR2 [PMID 11093801, 22314268]; DCXR [PMID 15531749, 28595002]; DDAH2 [PMID 11929863, 17561096, 32135237]; DEK [PMID 15147517, 26179980, 28558019]; DFFB [PMID 11929863, 17561096, 31401084]; DHFR [PMID 21310277, 21349824]; EDN1 [PMID 19429182, 22314268]; EGF [PMID 11527950, 11929863, 17561096, 22314268, 33325633, 35385781]; EGR1 [PMID 11929863, 12517959, 17561096]; ELANE [PMID 10843967, 11919081, 11929863, 17561096]; EPO [PMID 11929863, 12200812, 15147517, 17561096, 22013135]; ESR1 [PMID 16061840, 26179980, 31468104, 31520823, 31689473, 36142876]; ESR2 [PMID 11929863, 17561096, 20463317]; ESRRA [PMID 20351196, 36142876]; F2 [PMID 2125206, 22244921, 22314268]; F2RL1 [PMID 16793902, 17571167, 22314268].
MMP2 has its state changed by F2RL3 [PMID 16702038, 22314268]; FADS1 [PMID 16185265]; FAM66C [PMID 26179980, 34418280]; FCAMR [PMID 26179980, 28355232]; FGF21 [PMID 15902306, 26179980]; FGF8 [PMID 36142876]; FGF9 [PMID 22798350, 36142876]; FLG [PMID 22321834, 24380925, 28382686, 28525834]; FN1 [PMID 11929863, 17395008, 17561096]; FOLR1 [PMID 19732866, 21349824]; FSHB [PMID 8263139, 17028438, 18535249, 19081562, 19501113, 22067323 and 12 more]; FTH1 [PMID 11929863, 17561096, 18931039]; G3BP1 [PMID 26179980, 35945655]; GADD45G [PMID 11929863, 17561096, 23313378]; GCLC [PMID 11673643, 11929863, 12504668, 15147517, 16599007, 17561096 and 10 more]; GCLM [PMID 11929863, 12975258, 15147517, 17561096, 17724089, 32715377]; GDF9 [PMID 22366471, 36142876]; GEMIN4 [PMID 26179980, 29559844]; GLRX3 [PMID 11929863, 17561096]; GPBAR1 [PMID 22314268, 23022524]; GPER1 [PMID 31468104]; GPX1 [PMID 8824885, 15531749]; GRB14 [PMID 26179980, 27281273, 29559844]; GSK3B [PMID 15147517, 25246272]; GSS [PMID 15147517, 18487201].
MMP2 has its state changed by GSTA1 [PMID 15147517, 16890185]; GSTM1 [PMID 15147517, 21925487, 25420021]; GSTP1 [PMID 22228263, 24117884, 26179980, 29559844, 30477822]; HBB [PMID 11929863, 17561096, 29255069]; HBEGF [PMID 11929863, 17561096, 19193634]; HCAR2 [PMID 16386710, 21274875, 24374174]; HCAR3 [PMID 16386710, 19237584, 21274875, 22314268, 24374174]; HMOX1 [PMID 11929863, 12690112, 15147517, 15602829, 17561096, 18842672 and 6 more]; HNF1B [PMID 26179980, 32623698]; HRAS [PMID 11929863, 17561096, 22307971]; HRH1 [PMID 2419744, 11238657, 19443731, 22314268, 32061592]; HRH4 [PMID 11181941, 17507084, 22314268]; HSD17B1 [PMID 16054388, 18855374, 36142876]; HSD17B12 [PMID 16166196, 17280614, 17641292, 36142876]; HSD17B2 [PMID 16054388, 36142876]; HSD17B4 [PMID 16054388, 36142876]; HSD17B7 [PMID 16054388, 36142876]; HSPD1 [PMID 11929863, 17561096, 20351780]; HTN3 [PMID 15531749, 18975018]; IAPP [PMID 15531749, 23793354]; IFNB1 [PMID 11929863, 16826196, 17561096]; IFNG [PMID 15531749, 22314268, 23747339, 24518246, 26609140]; IGF1 [PMID 11929863, 15531749, 17561096, 17656051, 19081562, 20733350 and 9 more]; IGF2 [PMID 24055520, 36142876]; IL13 [PMID 15531749, 24518246].
MMP2 has its state changed by IL18 [PMID 11929863, 17561096, 19561311]; IL1B [PMID 10802230, 11710721, 11929863, 15147517, 15531749, 16582018 and 7 more]; IL1F10 [PMID 26179980, 29559844, 31846791]; IL1RN [PMID 26179980, 29559844, 31846791]; IL4 [PMID 11929863, 17561096, 27634759]; IL5 [PMID 11929863, 12797483, 17561096]; IL6 [PMID 11929863, 12690112, 17561096, 19961840, 20621171, 23318726 and 4 more]; INS [PMID 3511099, 7956951, 8725009, 8895337, 9589670, 11162573 and 24 more]; ITPR1 [PMID 17241155, 22314268]; KCND2 [PMID 26179980, 34418280]; KCNN4 [PMID 14985237, 22314268]; KCNQ1 [PMID 26179980, 27281273, 29559844]; KDR [PMID 22314268]; KEAP1 [PMID 15147517, 21972102]; KHK [PMID 11929863, 17561096, 19158351]; KLF4 [PMID 15147517, 21833590]; KNG1 [PMID 10535458, 15363968, 18054572, 22314268]; KRAS [PMID 27510461]; LAT2 [PMID 11929863, 17561096, 32587277]; LDHA [PMID 11929863, 17561096, 20133848]; LEP [PMID 11342529, 11929863, 17561096]; LGALS1 [PMID 11929863, 17561096, 20695460]; LGALS3 [PMID 11929863, 17561096, 23994248, 34894372]; LHB [PMID 8263139, 19394185, 23433069, 36142876]; LPL [PMID 20628023, 26179980].
MMP2 has its state changed by MAP2K4 [PMID 11929863, 16707465, 17561096]; MAPK14 [PMID 26332055]; MFN2 [PMID 11929863, 17561096, 24898700]; MIR149 [PMID 26179980, 29559844, 34331613]; MIR23B [PMID 26179980, 34418280]; MIR497 [PMID 11929863, 17561096, 21878650]; MMP1 [PMID 2269296, 7559440, 7981201, 8015608, 8194591, 8804571 and 3 more]; MMP14 [PMID 2269296, 7981201, 8314771, 8530478, 8804571, 18055817]; MPO [PMID 1666626, 15147517, 15531749, 16936130, 18055817, 26262998 and 1 more]; MT1A [PMID 22995156, 31468104]; MT2A [PMID 11929863, 16402917, 17561096, 19433272, 20303360, 21328412 and 1 more]; MTHFR [PMID 16621645, 16690736, 17115185, 21349824, 21869730]; MYC [PMID 11929863, 12226097, 15147517, 17561096, 17628013, 20620131]; NAMPT [PMID 11929863, 17561096, 20133848, 23315983, 36142876]; NAT2 [PMID 26179980, 29559844, 29681089]; NCF1 [PMID 11929863, 17561096, 21742780]; NCF2 [PMID 11929863, 17561096, 22532027]; NFE2L1 [PMID 11929863, 17561096, 33838154]; NFE2L2 [PMID 11287661, 11929863, 15147517, 17561096, 19608619, 20124447 and 14 more]; NGB [PMID 11929863, 17561096, 23508993]; NNMT [PMID 15147517, 31909875]; NOTCH1 [PMID 23430952]; NOX1 [PMID 11929863, 17561096, 22307971]; NOX4 [PMID 11929863, 17561096, 22433871, 27286880]; NQO1 [PMID 9343371, 15044633, 15147517, 15531749, 19608619, 21034357 and 2 more].
MMP2 has its state changed by NR0B2 [PMID 22062806, 26179980]; NR1I2 [PMID 24204015, 26179980, 26616219]; NR1I3 [PMID 11929863, 17561096, 32428594]; NRF1 [PMID 11929863, 17561096, 21401886]; NUPR1 [PMID 16822955, 26179980]; ODC1 [PMID 11929863, 17561096, 21523861]; OR1D2 [PMID 21454470, 22314268]; OTUB1 [PMID 14672615, 15147517, 35234341]; P2RX3 [PMID 12694404, 22314268]; P2RX7 [PMID 22314268]; P2RY1 [PMID 12694404, 22314268]; P2RY2 [PMID 22314268]; P2RY4 [PMID 12694404, 22314268]; PAFAH1B1 [PMID 15001556, 22314268]; PAK1 [PMID 11929863, 12855698, 17561096]; PARK7 [PMID 15147517, 18331584]; PDGFA [PMID 11929863, 17561096]; PDGFB [PMID 11710721, 11929863, 17561096, 19576918, 21251946, 22314268]; PDGFRB [PMID 11929863, 15147517, 17561096, 29857117]; PIGR [PMID 26179980, 28355232]; PIK3R1 [PMID 11929863, 17561096, 28836394]; PINK1 [PMID 11929863, 17561096, 20547144]; PKD1 [PMID 15001556, 22314268]; PKD2 [PMID 15001556, 22314268]; PKM [PMID 22574221, 26179980].
MMP2 has its state changed by PLA2G1B [PMID 15528384, 22314268]; PLA2G5 [PMID 9495842, 16185265]; PON1 [PMID 15147517, 20079818]; PON2 [PMID 16141008, 16185677, 22314268, 26179980]; PON3 [PMID 15147517, 20079818]; POR [PMID 15531749, 20561902, 21215309, 25061110, 27558805, 29058724]; PPARA [PMID 20404010, 26179980]; PPARG [PMID 11929863, 17561096, 21274875, 22108328, 24374174, 26179980 and 1 more]; PRDX1 [PMID 11929863, 15531749, 17561096, 27517622]; PRDX6 [PMID 11929863, 17561096, 21166495]; PRKAA1 [PMID 11929863, 16380484, 17561096, 17916771, 19442239, 21145922]; PRKAA2 [PMID 11929863, 17561096, 21145922, 26179980, 29559844, 29753072]; PRKCD [PMID 15531749, 25523949]; PRKCE [PMID 16793902, 22314268]; PRKD1 [PMID 15471852, 22314268]; PRKN [PMID 11929863, 15198987, 17561096, 31926197]; PRL [PMID 2943108, 12650681, 36142876]; PRNP [PMID 11929863, 15531749, 17112476, 17561096, 19697239]; PRODH [PMID 11929863, 16303758, 17561096]; PSEN1 [PMID 26179980, 29559844, 33971107]; PTGDR2 [PMID 16256979, 22314268]; PTGDS [PMID 16386710, 21274875, 24374174]; PTGES3 [PMID 11929863, 17561096, 30204910]; PTGIR [PMID 22314268]; PTGS1 [PMID 16386710, 21274875, 24374174].
MMP2 has its state changed by PTH [PMID 16094769, 22314268]; PTK2 [PMID 11929863, 17561096, 21652541]; PTMA [PMID 11929863, 15147517, 17561096, 19442654]; PTPRD [PMID 26179980, 27281273, 29559844]; RAC1 [PMID 10973919, 11929863, 12719791, 16150460, 17561096, 17950325]; RBP4 [PMID 26179980, 31228551]; RDH10 [PMID 16982809, 21274875, 24374174]; RET [PMID 21195159]; RETN [PMID 14671216, 26179980]; RFK [PMID 15147517, 21308351]; RNASEL [PMID 24651439, 26179980]; RNF7 [PMID 11929863, 17240529, 17561096]; RYR1 [PMID 16372898, 18719443, 19191329, 22314268]; S100A7 [PMID 11929863, 17561096, 18194266]; S100B [PMID 11929863, 16376947, 17103373, 17561096]; SAMSN1 [PMID 26179980, 28355232]; SCT [PMID 1220513, 22314268]; SDR16C5 [PMID 21274875, 24374174, 27793605]; SELENOK [PMID 11929863, 16962588, 17561096]; SFRP5 [PMID 11929863, 17561096, 28834606]; SGK2 [PMID 24204015, 26179980]; SIRT3 [PMID 11929863, 17561096, 27125970]; SIRT6 [PMID 15531749, 36356655]; SLC11A2 [PMID 10086886, 12388109, 20096349, 22562489, 28904291, 31468104]; SLC19A1 [PMID 16750224, 16900951, 17325736, 21349824].
MMP2 has its state changed by SLC19A3 [PMID 20590612, 26528626]; SLC22A1 [PMID 20590612, 21867678, 22394507, 22871832, 24001813, 24947867 and 1 more]; SLC22A11 [PMID 20639259]; SLC22A12 [PMID 20639259]; SLC22A2 [PMID 19740083, 20590612, 24001450, 32305507]; SLC22A3 [PMID 20590612, 21697722, 23562376]; SLC22A6 [PMID 11855680, 16598420, 17267227, 21244849]; SLC22A7 [PMID 11855680, 17267227]; SLC22A8 [PMID 11855680, 17267227]; SLC22A9 [PMID 11855680, 17267227]; SLC2A1 [PMID 15962302, 17064664, 18294404, 21078271, 21265952, 21969006 and 6 more]; SLC31A1 [PMID 21618587, 25594011, 31303961]; SLC39A14 [PMID 28904291, 31468104]; SLC39A2 [PMID 15147517, 18385089]; SLC39A8 [PMID 18556457, 22345571, 23811327, 26102734, 27510461, 28527916 and 3 more]; SLC3A1 [PMID 18845132, 21195159]; SLC45A4 [PMID 15531749, 29058724]; SLC47A1 [PMID 19172157, 20590612, 22419765, 24001450, 27871888, 31468104]; SLC47A2 [PMID 20590612, 22419765, 24001450, 27871888, 31468104]; SLC5A1 [PMID 23927891, 26179980]; SLC7A11 [PMID 14672615, 15147517, 35234341]; SLC8A1 [PMID 10329968, 21401309]; SLCO1A2 [PMID 21867678, 22394507, 22871832, 24001813, 24947867]; SLCO1B1 [PMID 15147517, 15663564, 16479312, 18180276, 18245269, 20176623 and 9 more]; SLCO1B3 [PMID 15663564, 18180276, 18245269, 20176623, 21867678, 22394507 and 7 more].
MMP2 has its state changed by SLCO2A1 [PMID 21867678, 22394507, 22871832, 24001813, 24947867]; SLCO2B1 [PMID 20176623, 21867678, 22394507, 22871832, 24001813, 24947867 and 1 more]; SLCO5A1 [PMID 21867678, 22394507, 22871832, 24001813, 24947867]; SMOX [PMID 15531749, 23707493]; SNCA [PMID 11929863, 15147517, 15234109, 15531749, 17561096, 24452053 and 2 more]; SOD1 [PMID 8824885, 11929863, 15531749, 17561096, 22129737]; SOD2 [PMID 10464329, 11297530, 11929863, 12031898, 12361705, 12538496 and 33 more]; SP1 [PMID 18556457, 23811327, 27510461, 28527916, 30572105]; SPHK1 [PMID 22314268]; STC1 [PMID 11929863, 17561096, 25370841]; STIM1 [PMID 18439569, 22314268]; STK17A [PMID 11929863, 17561096, 21489989]; SULT1A1 [PMID 24307569, 26179980]; SULT1E1 [PMID 36142876]; TAB2 [PMID 26179980, 29559844]; TGFA [PMID 9263032, 11527950, 22314268]; TGFB1 [PMID 11260395, 11710721, 11929863, 14732287, 15147517, 15703175 and 11 more]; THPO [PMID 11929863, 17561096, 20523355]; TIMP2 [PMID 2269296, 7981201, 8314771, 8530478, 8804571, 18055817]; TIMP3 [PMID 23109338]; TNF [PMID 7534305, 7956951, 9176145, 9374527, 9535218, 10802230 and 41 more]; TNFRSF8 [PMID 29984229]; TNFSF10 [PMID 11929863, 17561096, 20971099, 23711929]; TP53 [PMID 11929863, 12967322, 15059885, 15147517, 15880691, 17561096 and 1 more]; TP63 [PMID 25566987, 26179980].